Protein complexes predicted from mass spectrometry experiments, hu.MAP 3.0, confidence level 4 of 6 (1 is the highest)
Organism: Homo sapiens

Complex 09490.1: CLK1, CLK2, NCBP1, FIP1L1, RBBP6, SRSF12, YTHDC1, SRRT, LUC7L2
Complex 09491.1: SLC8A1, FKBP1B, ACVR1, BMPR2, KCNK18
Complex 09492.1: AKAP1, OPTC
Complex 09493.1: EHBP1, SYNE1, IFT57
Complex 09494.1: TLL1, BMP1, CLIP1
Complex 09495.1: DTD1, FAM89A, POLK
Complex 09496.1: ATG12, ATG16L1, TECPR1, ATG16L2, ATRIP, RAB33B, ATG5
Complex 09497.1: NUP155, NUP35, NDC1, SENP2, SMPD4, SENP1
Complex 09498.1: LRRIQ3, TSPAN2, SNX13
Complex 09499.1: CDK2AP1, MTA2, MBD3, SMARCA1, TCF7, ERCC6, RBBP4, BPTF, CHD3, MTA1, CHD4, SHPRH, RBBP7, ZNF423, PWWP2B, GATAD2A, ZNF687, ZBTB2, CHD5, GATAD2B, ZNF592, HDAC2, ZNF521, ZNF512B, PWWP2A, MTA3, BCL11B, ZNF219, MBD2, TRPS1, ZNF639, SALL4, ZMYND8
Complex 09500.1: BLTP3A, CREB3L1
Complex 09501.1: TGM5, GPNMB, MOGAT3
Complex 09502.1: PHLPP1, USP12, USP46, DMWD, SGO1, WDR48, WDR20, FERMT2
Complex 09503.1: FAM3A, C1GALT1C1, B3GNT2
Complex 09504.1: CCDC88B, PLRG1, AQR, CDC40, SNRNP200, BCAS2, PRPF6, SLU7, CD2BP2, ECD, SYF2, GCFC2, BUD31, TXNL4A, IK, SNW1, DHX8, EFTUD2, CWF19L2, EAPP, CWF19L1, PRPF8, RAB43, C1orf52, LINS1, CCDC12, CACTIN, KIAA1143, PPWD1, ESS2, SNRNP40, ZNF830, CDC5L, USB1, GPATCH1, DDX23, YJU2, CRNKL1, DHX35, XAB2, RBM22, NCDN, TFIP11, ZNHIT2, ISY1, PPIE, AAR2, PPIL1, FAM32A, PAXBP1, TSSC4
Complex 09505.1: ATP6AP2, ATP6V0D1, ATP6V0A1
Complex 09506.1: MAGEB3, FGF17, ANKRD17, MAGEA1, IRX4, MAGEB6, RAD54B
Complex 09507.1: KIF1C, NEMF, KIF1A, C19orf47, KIF13B
Complex 09508.1: RBM47, RBM46, REV1
Complex 09509.1: PTTG1, ESPL1, DDX11
Complex 09510.1: RBM3, SAFB2, SAFB
Complex 09511.1: KHDRBS3, WDR45B, KHDRBS2
Complex 09512.1: YPEL1, YPEL3, FBXL20, FBXL2
Complex 09513.1: MIDEAS, PWWP2A, TRERF1, PHF12, DNTTIP1, RERE
Complex 09514.1: CLGN, CHST10, LMAN2, SEL1L
Complex 09515.1: SIN3B, KDM5A, BRCA2, MORF4L2, EMSY, PALB2, GATAD1, MRFAP1L1, PHF12, MORF4L1, MRFAP1
Complex 09516.1: TRIM3, KLHL5, TRIM2
Complex 09517.1: TSC22D2, MYO7A, TSC22D1, TSC22D3, NRBP2, NRBP1, SH2B3, TSC22D4
Complex 09518.1: TOP2A, TOP2B, ZNF451
Complex 09519.1: LIN7A, CASK, MPDZ, NF2, YAP1, DLG4, APBA1, DLG1, MPP3, MPP2, KIF26B, AMOT, MPP7, PXDC1, AMOTL1, PALS1, PATJ, ARHGEF26, CRB3, LIN7B, LIN7C, PALS2, AMOTL2
Complex 09520.1: C1orf226, SCRIB, SETD2
Complex 09521.1: NOS1, NOS2, ARRDC1, CEP112
Complex 09522.1: ASTE1, CCDC85A
Complex 09523.1: TESPA1, COL1A1, COL3A1, COL1A2, CBLL2, KLF15
Complex 09524.1: CENPF, CCDC33, POLH
Complex 09525.1: RFC3, SKIC2, SKIC3, EME1, DIDO1, GNL3L, USP36
Complex 09526.1: MB, GALM, CFAP263
Complex 09527.1: PRPSAP2, PRPS1, LIPE, PRPSAP1
Complex 09528.1: YPEL1, YPEL3, FBXL2
Complex 09529.1: UNC13B, DIRAS1, RAP1GDS1, SLC9A5, SNX20, DIRAS2
